Reaction: 3 Oxophenyldecanoyl CoA + CoA = Phenyl Octanoyl CoA Phe C80CoA + acetyl-CoA
Not balanced or not checked.
Compounds:
- 3 Oxophenyldecanoyl CoA (MNXM1091904; biggM:3opdecacoa)
- CoA (MNXM727276; chebi:57287), C21H32N7O16P3S, charge -4, SMILES CC(C)(COP(=O)([O-])OP(=O)([O-])OC[C@H]1O[C@@H](N2C=NC3=C2N=CN=C3N)[C@H](O)[C@@H]1OP(=O)([O-])[O-])[C@@H](O)C(=O)NCCC(=O)NCCS
- Phenyl Octanoyl CoA Phe C80CoA (MNXM1094015; biggM:poctacoa)
- acetyl-CoA (MNXM1104266; chebi:57288), C23H34N7O17P3S, charge -4, SMILES CC(=O)SCCNC(=O)CCNC(=O)[C@H](O)C(C)(C)COP(=O)([O-])OP(=O)([O-])OC[C@H]1O[C@@H](N2C=NC3=C2N=CN=C3N)[C@H](O)[C@@H]1OP(=O)([O-])[O-]

The same reaction in each source database:
- BiGG: Acetyl-CoA + Phenyl Octanoyl CoA Phe C80CoA = Coenzyme A + 3 Oxophenyldecanoyl CoA

Names: Acetyl CoA C acyltransferase 3 oxophenyldecanoyl CoA

Source identifiers: BiGG KAT12
MetaNetX MNXR159024
